Organism: Metallosphaera sedula (strain ATCC 51363 / DSM 5348 / JCM 9185 / NBRC 15509 / TH2)

Sub-pathway: UMP from uracil
Step 1 of 1: Uracil phosphoribosyltransferase, gene upp (Msed_0026), UniProt A4YCQ1, EC 2.4.2.9
  UMP + diphosphate = 5-phospho-alpha-D-ribose 1-diphosphate + uracil [RHEA:13017]
  Cofactors: Mg(2+)
  Regulation: Allosterically activated by GTP.
  Evidence for the pathway: by sequence model

Pathway: UMP biosynthesis via salvage pathway (pyrimidine metabolism) in Metallosphaera sedula (strain ATCC 51363 / DSM 5348 / JCM 9185 / NBRC 15509 / TH2).
